SCRIB (scribbled homolog (Drosophila))
Signalling relations curated in SPIKE. Organism: Homo sapiens.

Interacts with: MCC [PMID 19555689]; MAP3K3 (Y2H) [PMID 14743216, 17145710]; EXOSC10 (Y2H) [PMID 15231747, 17145710]; TRIP6 [PMID 16137684]; TJP2 (IP) [PMID 15975580]; APC [PMID 16611247]; ARHGEF7 (IP) [PMID 15975580, 20660256]; SIAH1 (IP) [PMID 16713569]; GIT1 (IP) [PMID 15975580]; UBE3A [PMID 11027293]